Organism: Gallus gallus

Ligands in cell-cell communication lists:
- ANGPTL2: listed by ConnectomeDB2025; inferred from the human pair; PMID 33747748
- LAMA5: listed by ConnectomeDB2025; inferred from the human pair; PMID 11133776, 12244066
- LGALS3: listed by ConnectomeDB2025; inferred from the human pair; PMID 28364041
- [this receptor]: listed by ConnectomeDB2025; PMID 17982057
- NTN1 (Netrin-1): listed by ConnectomeDB2025; inferred from the human pair; PMID 25656845
- S100A12: listed by ConnectomeDB2025; inferred from the human pair; PMID 27151304
- WNT5A: listed by ConnectomeDB2025; inferred from the human pair; PMID 24335906

Receptor: MCAM